A human disease entry

Genes
  (HGPPS1) ROBO3 (roundabout guidance receptor 3)
  (HGPPS2) DCC (DCC netrin 1 receptor)

Pathways
  Axon guidance (hsa04360)
  IGSF CAM signaling (hsa04517)

Networks
  Cytoskeleton in neurons (nt06541)
  IgSF CAM signaling (nt06546)

This disease is Horizontal gaze palsy with progressive scoliosis.
KEGG disease H02450
Category: Nervous system disease

Horizontal gaze palsy with progressive scoliosis (HGPPS) is an autosomal recessive disorder characterized by congenital absence of horizontal conjugate eye movements with progressive scoliosis developing in childhood and adolescence. HGPPS is caused by mutations in the axon guidance molecule ROBO3. Recently, it has been reported that mutations in DCC cause the syndrome with combined features of agenesis of the corpus callosum and HGPPS.

Classification
  Human diseases in ICD-11 classification > 09 Diseases of the visual system > Strabismus or ocular motility disorders > 9C83  Disorders of binocular movement
  Pathway-based classification of diseases > Cellular processes > nt06546  IgSF CAM signaling
  Pathway-based classification of diseases > Cellular processes > nt06541  Cytoskeleton in neurons

Cross-references
  ICD-11: 9C83.00
  MeSH: C564593
  OMIM: 607313 617542

References
  Chan WM et al. Horizontal gaze palsy with progressive scoliosis can result from compound heterozygous mutations in ROBO3. J Med Genet 43:e11 (2006) doi:10.1136/jmg.2005.035436
  Jamuar SS et al. Biallelic mutations in human DCC cause developmental split-brain syndrome. Nat Genet 49:606-612 (2017) doi:10.1038/ng.3804
